MNXR169618: reaction in the MetaNetX namespace

Reaction: 2 AH2 + (8S,15S)-dihydroperoxy-(5Z,9E,11Z,13E)-eicosatetraenoate = 2 A + (8S,15S)-dihydroxy-(5Z,9E,11Z,13E)-eicosatetraenoate + 2 H2O
Not balanced or not checked.
Compounds:
- AH2 (MNXM1105763; chebi:17499), H4*, charge 0, SMILES [H][*]([H])([H])[H]
- (8S,15S)-dihydroperoxy-(5Z,9E,11Z,13E)-eicosatetraenoate (MNXM39469; chebi:133899), C20H31O6, charge -1, SMILES CCCCC[C@@H](/C=C/C=C\C=C\[C@H](C/C=C\CCCC(=O)[O-])OO)OO
- A (MNXM35; chebi:13193), H4*, charge 0, SMILES [H][*]([H])([H])[H]
- (8S,15S)-dihydroxy-(5Z,9E,11Z,13E)-eicosatetraenoate (MNXM39468; chebi:133903), C20H31O4, charge -1, SMILES CCCCC[C@H](O)/C=C/C=C\C=C\[C@@H](O)C/C=C\CCCC(=O)[O-]
- H2O (WATER; mnx:WATER), H2O, charge 0, SMILES [H]O[H]

The same reaction in each source database:
- Rhea 51120: (8S,15S)-dihydroperoxy-(5Z,9E,11Z,13E)-eicosatetraenoate + 2 AH2 = (8S,15S)-dihydroxy-(5Z,9E,11Z,13E)-eicosatetraenoate + 2 A + 2 H2O
